Organism: Streptococcus pyogenes serotype M1

Sub-pathway: L-asparagine from L-aspartate (ammonia route)
Step 1 of 1: Aspartate--ammonia ligase, gene asnA (SPy_1539), UniProt Q99YU0, EC 6.3.1.1
  L-aspartate + NH4(+) + ATP = L-asparagine + AMP + diphosphate + H(+) [RHEA:11372]
  Location: Cytoplasm
  Evidence for the pathway: by sequence model

Pathway: L-asparagine biosynthesis (amino-acid biosynthesis) in Streptococcus pyogenes serotype M1.
